L-histidine biosynthesis in Campylobacter jejuni subsp. jejuni serotype O:2 (strain ATCC 700819 / NCTC 11168)

Class: Amino-acid biosynthesis

Sub-pathway: L-histidine from 5-phospho-alpha-D-ribose 1-diphosphate
Step 1 of 9: ATP phosphoribosyltransferase, gene hisG (Cj1597), UniProt Q9PM78, EC 2.4.2.17
  1-(5-phospho-beta-D-ribosyl)-ATP + diphosphate = 5-phospho-alpha-D-ribose 1-diphosphate + ATP [RHEA:18473]
  Cofactors: Mg(2+)
  Regulation: Feedback inhibited by histidine.
  Location: Cytoplasm
  Evidence for the pathway: by sequence model
Step 2 of 9: Histidine biosynthesis bifunctional protein HisIE, gene hisI (Cj1604), UniProt Q9PM71, EC 3.5.4.19, 3.6.1.31
  1-(5-phospho-beta-D-ribosyl)-ATP + H2O = 1-(5-phospho-beta-D-ribosyl)-5'-AMP + diphosphate + H(+) [RHEA:22828]
  1-(5-phospho-beta-D-ribosyl)-5'-AMP + H2O = 1-(5-phospho-beta-D-ribosyl)-5-[(5-phospho-beta-D-ribosylamino)methylideneamino]imidazole-4-carboxamide [RHEA:20049]
  Location: Cytoplasm
Step 3 of 9: Histidine biosynthesis bifunctional protein HisIE, gene hisI (Cj1604), UniProt Q9PM71, EC 3.5.4.19, 3.6.1.31
  1-(5-phospho-beta-D-ribosyl)-ATP + H2O = 1-(5-phospho-beta-D-ribosyl)-5'-AMP + diphosphate + H(+) [RHEA:22828]
  1-(5-phospho-beta-D-ribosyl)-5'-AMP + H2O = 1-(5-phospho-beta-D-ribosyl)-5-[(5-phospho-beta-D-ribosylamino)methylideneamino]imidazole-4-carboxamide [RHEA:20049]
  Location: Cytoplasm
Step 4 of 9: 1-(5-phosphoribosyl)-5-[(5-phosphoribosylamino)methylideneamino] imidazole-4-carboxamide isomerase, gene hisA (Cj1601), UniProt Q9PM74, EC 5.3.1.16
  1-(5-phospho-beta-D-ribosyl)-5-[(5-phospho-beta-D-ribosylamino)methylideneamino]imidazole-4-carboxamide = 5-[(5-phospho-1-deoxy-D-ribulos-1-ylimino)methylamino]-1-(5-phospho-beta-D-ribosyl)imidazole-4-carboxamide [RHEA:15469]
  Location: Cytoplasm
Step 5 of 9: Imidazole glycerol phosphate synthase subunit hisF1, gene hisF1 (Cj1603), UniProt Q9PM72, EC 4.3.2.10
  5-[(5-phospho-1-deoxy-D-ribulos-1-ylimino)methylamino]-1-(5-phospho-beta-D-ribosyl)imidazole-4-carboxamide + L-glutamine = D-erythro-1-(imidazol-4-yl)glycerol 3-phosphate + 5-amino-1-(5-phospho-beta-D-ribosyl)imidazole-4-carboxamide + L-glutamate + H(+) [RHEA:24793]
  Location: Cytoplasm
Step 5 of 9: Putative imidazole glycerol phosphate synthase subunit hisF2, gene hisF2 (Cj1314c), UniProt Q0P8U3, EC 4.3.2.10
  5-[(5-phospho-1-deoxy-D-ribulos-1-ylimino)methylamino]-1-(5-phospho-beta-D-ribosyl)imidazole-4-carboxamide + L-glutamine = D-erythro-1-(imidazol-4-yl)glycerol 3-phosphate + 5-amino-1-(5-phospho-beta-D-ribosyl)imidazole-4-carboxamide + L-glutamate + H(+) [RHEA:24793]
  Location: Cytoplasm
Step 5 of 9: Imidazole glycerol phosphate synthase subunit HisH 1, gene hisH1 (Cj1315c), UniProt Q0P8U2, EC 4.3.2.10, 3.5.1.2
  5-[(5-phospho-1-deoxy-D-ribulos-1-ylimino)methylamino]-1-(5-phospho-beta-D-ribosyl)imidazole-4-carboxamide + L-glutamine = D-erythro-1-(imidazol-4-yl)glycerol 3-phosphate + 5-amino-1-(5-phospho-beta-D-ribosyl)imidazole-4-carboxamide + L-glutamate + H(+) [RHEA:24793]
  L-glutamine + H2O = L-glutamate + NH4(+) [RHEA:15889]
  Location: Cytoplasm
Step 5 of 9: Imidazole glycerol phosphate synthase subunit HisH 2, gene hisH2 (Cj1600), UniProt Q9PM75, EC 4.3.2.10, 3.5.1.2
  5-[(5-phospho-1-deoxy-D-ribulos-1-ylimino)methylamino]-1-(5-phospho-beta-D-ribosyl)imidazole-4-carboxamide + L-glutamine = D-erythro-1-(imidazol-4-yl)glycerol 3-phosphate + 5-amino-1-(5-phospho-beta-D-ribosyl)imidazole-4-carboxamide + L-glutamate + H(+) [RHEA:24793]
  L-glutamine + H2O = L-glutamate + NH4(+) [RHEA:15889]
  Location: Cytoplasm
  Function: IGPS catalyzes the conversion of PRFAR and glutamine to IGP, AICAR and glutamate. The HisH subunit provides the glutamine amidotransferase activity that produces the ammonia necessary to HisF for the synthesis of IGP and AICAR (By similarity).
Step 6 of 9: Histidine biosynthesis bifunctional protein HisB, gene hisB (Cj1599), UniProt Q9PM76, EC 3.1.3.15, 4.2.1.19
  D-erythro-1-(imidazol-4-yl)glycerol 3-phosphate = 3-(imidazol-4-yl)-2-oxopropyl phosphate + H2O [RHEA:11040]
  L-histidinol phosphate + H2O = L-histidinol + phosphate [RHEA:14465]
  Cofactors: Mg(2+), Zn(2+)
  Location: Cytoplasm
  Evidence for the pathway: by sequence model
Step 7 of 9: Histidinol-phosphate aminotransferase, gene hisC (Cj0317), UniProt Q9PII2, EC 2.6.1.9
  L-histidinol phosphate + 2-oxoglutarate = 3-(imidazol-4-yl)-2-oxopropyl phosphate + L-glutamate [RHEA:23744]
  Cofactors: pyridoxal 5'-phosphate
  Evidence for the pathway: by sequence model
Step 8 of 9: Histidine biosynthesis bifunctional protein HisB, gene hisB (Cj1599), UniProt Q9PM76, EC 3.1.3.15, 4.2.1.19
  D-erythro-1-(imidazol-4-yl)glycerol 3-phosphate = 3-(imidazol-4-yl)-2-oxopropyl phosphate + H2O [RHEA:11040]
  L-histidinol phosphate + H2O = L-histidinol + phosphate [RHEA:14465]
  Cofactors: Mg(2+), Zn(2+)
  Location: Cytoplasm
  Evidence for the pathway: by sequence model
Step 9 of 9: Histidinol dehydrogenase, gene hisD (Cj1598), UniProt Q9PM77, EC 1.1.1.23
  L-histidinol + 2 NAD(+) + H2O = L-histidine + 2 NADH + 3 H(+) [RHEA:20641]
  Cofactors: Zn(2+)
  Evidence for the pathway: by sequence model
